Left side:
- nonanoate: CHEBI:32361; formula C9H17O2, charge -1; SMILES CCCCCCCCC(=O)[O-]
- NADPH [NADPH(4−)]: CHEBI:57783; formula C21H26N7O17P3, charge -4; SMILES NC(=O)C1=CN([C@@H]2O[C@H](COP(=O)([O-])OP(=O)([O-])OC[C@H]3O[C@@H](n4cnc5c(N)ncnc54)[C@H](OP(=O)([O-])[O-])[C@@H]3O)[C@@H](O)[C@H]2O)C=CC1
- ATP [ATP(4−)]: CHEBI:30616; formula C10H12N5O13P3, charge -4; SMILES Nc1ncnc2c1ncn2[C@@H]1O[C@H](COP(=O)([O-])OP(=O)([O-])OP(=O)([O-])[O-])[C@@H](O)[C@H]1O
- H(+) [hydron]: CHEBI:15378; formula H, charge 1; SMILES [H+]
Right side:
- nonanal: CHEBI:84268; formula C9H18O, charge 0; SMILES CCCCCCCCC=O
- AMP [adenosine 5'-monophosphate(2−)]: CHEBI:456215; formula C10H12N5O7P, charge -2; SMILES Nc1ncnc2c1ncn2[C@@H]1O[C@H](COP(=O)([O-])[O-])[C@@H](O)[C@H]1O
- diphosphate [diphosphate(3−)]: CHEBI:33019; formula HO7P2, charge -3; SMILES O=P([O-])([O-])OP(=O)([O-])O
- NADP(+) [NADP(3−)]: CHEBI:58349; formula C21H25N7O17P3, charge -3; SMILES NC(=O)c1ccc[n+]([C@@H]2O[C@H](COP(=O)([O-])OP(=O)([O-])OC[C@H]3O[C@@H](n4cnc5c(N)ncnc54)[C@H](OP(=O)([O-])[O-])[C@@H]3O)[C@@H](O)[C@H]2O)c1
Reaction SMILES (left to right): CCCCCCCCC(=O)[O-].NC1=NC=NC2=C1N=CN2[C@@H]1O[C@H](COP(=O)([O-])OP(=O)([O-])OP(=O)([O-])[O-])[C@@H](O)[C@H]1O.NC(=O)C1=CN([C@@H]2O[C@H](COP(=O)([O-])OP(=O)([O-])OC[C@H]3O[C@@H](N4C=NC5=C4N=CN=C5N)[C@H](OP(=O)([O-])[O-])[C@@H]3O)[C@@H](O)[C@H]2O)C=CC1.[H+]>>[H]C(=O)CCCCCCCC.NC1=NC=NC2=C1N=CN2[C@@H]1O[C@H](COP(=O)([O-])[O-])[C@@H](O)[C@H]1O.O=P([O-])([O-])OP(=O)([O-])O.NC(=O)C1=CC=C[N+]([C@@H]2O[C@H](COP(=O)([O-])OP(=O)([O-])OC[C@H]3O[C@@H](N4C=NC5=C4N=CN=C5N)[C@H](OP(=O)([O-])[O-])[C@@H]3O)[C@@H](O)[C@H]2O)=C1
Status: approved, chemically balanced.

Enzymes curated in Swiss-Prot (1 proteins, 1 organisms):
- Neurospora crassa (strain ATCC 24698 / 74-OR23-1A / CBS 708.71 / DSM 1257 / FGSC 987): NCU05000, Carboxylic acid reductase (Q7RW48; physiological direction left-to-right; experimental; PMID:29515539)

Literature: PMID:29515539

These participants make up RHEA:68936: nonanoate + NADPH + ATP + H(+) = nonanal + AMP + diphosphate + NADP(+)
Specific form of: a carboxylate + NADPH + ATP + H(+) = an aldehyde + AMP + diphosphate + NADP(+) (RHEA:50916)
